Compound: Combretastatin A-4
KEGG compound C20268
Also called: Combretastatin A4

[Properties]
* Formula: C18H20O5
* Exact mass: 316.1311
* Mol weight: 316.35

[Cross-references]
* CAS: 117048-59-6
* PubChem: 163312008
* PDB-CCD: 7BA[PDBj]
